Thiamine diphosphate biosynthesis in Rhizobium meliloti (strain 1021) (Ensifer meliloti) (Sinorhizobium meliloti)

Class: Cofactor biosynthesis

Member: Phosphomethylpyrimidine synthase, gene thiC (RB1527), UniProt Q92TI9, EC 4.1.99.17
  5-amino-1-(5-phospho-beta-D-ribosyl)imidazole + S-adenosyl-L-methionine = 4-amino-2-methyl-5-(phosphooxymethyl)pyrimidine + CO + 5'-deoxyadenosine + formate + L-methionine + 3 H(+) [RHEA:24840]
  Cofactors: [4Fe-4S] cluster
  Function: Catalyzes the synthesis of the hydroxymethylpyrimidine phosphate (HMP-P) moiety of thiamine from aminoimidazole ribotide (AIR) in a radical S-adenosyl-L-methionine (SAM)-dependent reaction.
  Evidence for the pathway: by sequence model
Member: Thiazole synthase, gene thiG (RB1530), UniProt P58264, EC 2.8.1.10
  [ThiS sulfur-carrier protein]-C-terminal-Gly-aminoethanethioate + 2-iminoacetate + 1-deoxy-D-xylulose 5-phosphate = [ThiS sulfur-carrier protein]-C-terminal Gly-Gly + 2-[(2R,5Z)-2-carboxy-4-methylthiazol-5(2H)-ylidene]ethyl phosphate + 2 H2O + H(+) [RHEA:26297]
  Location: Cytoplasm
  Function: Catalyzes the rearrangement of 1-deoxy-D-xylulose 5-phosphate (DXP) to produce the thiazole phosphate moiety of thiamine. Sulfur is provided by the thiocarboxylate moiety of the carrier protein ThiS. In vitro, sulfur can be provided by H(2)S.
  Evidence for the pathway: by sequence model

Sub-pathway: 4-amino-2-methyl-5-diphosphomethylpyrimidine from 5-amino-1-(5-phospho-D-ribosyl)imidazole
Step 2 of 3: Hydroxymethylpyrimidine/phosphomethylpyrimidine kinase, gene thiD (RB1087), UniProt P56904, EC 2.7.1.49, 2.7.4.7
  4-amino-5-hydroxymethyl-2-methylpyrimidine + ATP = 4-amino-2-methyl-5-(phosphooxymethyl)pyrimidine + ADP + H(+) [RHEA:23096]
  4-amino-2-methyl-5-(phosphooxymethyl)pyrimidine + ATP = 4-amino-2-methyl-5-(diphosphooxymethyl)pyrimidine + ADP [RHEA:19893]
Step 3 of 3: Hydroxymethylpyrimidine/phosphomethylpyrimidine kinase, gene thiD (RB1087), UniProt P56904, EC 2.7.1.49, 2.7.4.7
  4-amino-5-hydroxymethyl-2-methylpyrimidine + ATP = 4-amino-2-methyl-5-(phosphooxymethyl)pyrimidine + ADP + H(+) [RHEA:23096]
  4-amino-2-methyl-5-(phosphooxymethyl)pyrimidine + ATP = 4-amino-2-methyl-5-(diphosphooxymethyl)pyrimidine + ADP [RHEA:19893]
